Organism: Homo sapiens
Source: CORUM
Cell line: HEK293 cells
Purification: electrophoretic mobility shift assay
Reference: PMID 8616895

Subunits (4):
- CREBBP (CREB binding lysine acetyltransferase): CREB-binding protein
- NCOA1 (nuclear receptor coactivator 1): Nuclear receptor coactivator 1
- RARA (retinoic acid receptor alpha): Retinoic acid receptor alpha
- RXRA (retinoid X receptor alpha): Retinoic acid receptor RXR-alpha

Complex: CREBBP-NCOA1-RARA-RXRA complex
The authors suggest that CBP/p300 serves as an integrator of multiple signal transduction pathways within the nucleus. Existence of the complex was confirmed in PMID: 9744281.
Synonyms: CBP-RARA-RXRA-SRC complex
Functions: nucleus; signaling; cellular response to hormone stimulus; positive regulation of DNA-templated transcription
Drugs: Using co-immunoprecipitation experiments in HEK293 cells, it was shown that tretinoin (all-trans retinoic acid; atRA) or alitretinoin (9-cis-retinoic acid) activate formation of the CREBBP-NCOA1-RARA-RXRA complex (8616895). In combination with the RAR agonist TTNBP, bexarotene (LGD1069) activates formation of the CREBBP-NCOA1-RARA-RXRA complex (PMID: 9744281).
